MNXR175771: salicylate 5-hydroxylase

Reaction: salicylate (MNXM730078) + O2 (MNXM735438) = 2,5-dihydroxybenzoate (MNXM850) + H2O (WATER)
Not balanced or not checked.

The same reaction in each source database:
- ModelSEED rxn20919 (salicylate 5-hydroxylase; RXN-10446.c): O2 + 2 H+ + SALC = H2O + Gentisate
